(S)-2-methylbutanoate (cpd35499) in ModelSEED biochemistry

formula C5H9O2, charge -1, mass 101.125; SMILES CC[C@H](C)C(=O)[O-]; InChIKey WLAMNBDJUVNPJU-BYPYZUCNSA-M

Synonyms: (2S)-2-methylbutanoate; (2S)-2-methylbutyrate; (2S)-2-methylbutyric acid anion; (S)-2-methylbutyrate; (S)-alpha-methylbutyrate

MetaCyc CPD-16943; ChEBI 145932

Formed in:
- H2O + ML-236B => H+ + ML-236A + (S)-2-methylbutanoate (rxn55319)
- H2O + Lovastatin => H+ + (S)-2-methylbutanoate + monacolin J (rxn55320)
- H2O + pravastatin lactone => H+ + (S)-2-methylbutanoate + pravastatin diol lactone (rxn55321)